Neuraminidase (gene NA, UniProt P03482, HMDBP14301)

Organism: Influenza A virus (A/Victoria/3/1975(H3N2))
EC: 3.2.1.18
Specific function: Catalyzes the removal of terminal sialic acid residues from viral and cellular glycoconjugates. Cleaves off the terminal sialic acids on the glycosylated HA during virus budding to facilitate virus release. Additionally helps virus spread through the circulation by further removing sialic acids from the cell surface. These cleavages prevent self-aggregation and ensure the efficient spread of the progeny virus from cell to cell. Otherwise, infection would be limited to one round of replication. Described as a receptor-destroying enzyme because it cleaves a terminal sialic acid from the cellular receptors. May facilitate viral invasion of the upper airways by cleaving the sialic acid moieties on the mucin of the airway epithelial cells. Likely to plays a role in the budding process through its association with lipid rafts during intracellular transport. May additionally display a raft-association independent effect on budding. Plays a role in the determination of host range restriction on replication and virulence. Sialidase activity in late endosome/lysosome traffic seems to enhance virus replication.
Domains: Neur (PF00064)

Gene Ontology:
Biological process: viral budding from plasma membrane; carbohydrate metabolic process
Cellular component: virion membrane; host cell plasma membrane; integral to membrane
Molecular function: exo-alpha-(2->3)-sialidase activity; exo-alpha-(2->6)-sialidase activity; exo-alpha-(2->8)-sialidase activity; metal ion binding

References:
PMID 16192481, PMID 15567494, PMID 15744059, PMID 6185683